Pathway: AMP biosynthesis via de novo pathway
Organism: Synechococcus sp. (strain JA-2-3B'a(2-13)) (Cyanobacteria bacterium Yellowstone B-Prime)

Class: Purine metabolism

Sub-pathway: AMP from IMP
Step 1 of 2: Adenylosuccinate synthetase, gene purA (CYB_0079), UniProt Q2JQ36, EC 6.3.4.4
  IMP + L-aspartate + GTP = N(6)-(1,2-dicarboxyethyl)-AMP + GDP + phosphate + 2 H(+) [RHEA:15753]
  Cofactors: Mg(2+)
  Location: Cytoplasm
  Evidence for the pathway: by sequence model
